Relations between molecules in a Homo sapiens pathway from INOH.
The pairs below are inferred automatically from reactions and complexes. Any citations are for those, not for the pair itself. Where INOH names a whole class, such as kinases, every member is listed, tested or not.

L-Tetrahydro-folic acid is consumed under control of FPGS, MTHFD1, MTHFD1L.
Each of 7,8-Dihydro-pteroic acid, L-glutamic acid is consumed under control of FPGS.
water is consumed under control of GCH1 [PMID 2500984, 7663943, 8068008].
dihydrofolic acid is consumed under control of DHFR.
10-formyltetrahydrofolic acid is consumed under control of ALDH1L1, ATIC, GART.
5-formyltetrahydrofolic acid is consumed under control of MTHFS.
5-methyltetrahydrofolic acid is consumed under control of MTHFR; MTR [PMID 8968736, 9013615].
GTP is consumed under control of GCH1.
ammonia is consumed under control of AMT.
dihydrolipoylprotein is consumed under control of AMT [PMID 15355973].
carbon dioxide is consumed under control of ALDH1L1.
L-homocysteine is consumed under control of MTR [PMID 8968736, 9013615].
dUMP is consumed under control of TYMS.
dyspropterin is consumed under control of SPR [PMID 1883349, 10727395, 14729142].
N(1)-(5-phospho-D-ribosyl)glycinamide is consumed under control of GART.
7,8-dihydroneopterin 3'-triphosphate is consumed under control of PTS.
AICA ribonucleotide is consumed under control of ATIC.
(6R)-5,10-methylenetetrahydrofolic acid is consumed under control of AMT, MTHFD1, MTHFD1L, TYMS.
folic acid is consumed under control of DHFR [PMID 2248959, 6323448]; MTHFD1, MTHFD1L.
(6R)-L-erythro-6,7-dihydrobiopterin is consumed under control of QDPR.
L-Tetrahydro-folic acid is used to produce 10-formyltetrahydrofolic acid, tetrahydrofolyl-poly(glutamic acid) macromolecule.
7,8-Dihydro-pteroic acid is used to produce dihydrofolic acid.
Each of water, GTP is used to produce 7,8-dihydroneopterin 3'-triphosphate, folic acid.
dihydrofolic acid is used to produce L-Tetrahydro-folic acid, folic acid.
10-formyltetrahydrofolic acid is used to produce 5-formamido-1-(5-phospho-D-ribosyl)imidazole-4-carboxamide, L-Tetrahydro-folic acid, N(2)-formyl-N(1)-(5-phospho-D-ribosyl)glycinamide.
5-formyltetrahydrofolic acid is used to produce (6R)-5,10-methenyltetrahydrofolic acid.
5-methyltetrahydrofolic acid is used to produce (6R)-5,10-methylenetetrahydrofolic acid, L-Tetrahydro-folic acid; L-methionine [PMID 8968736, 9013615].
L-glutamic acid is used to produce dihydrofolic acid, tetrahydrofolyl-poly(glutamic acid) macromolecule.
Each of ammonia, dihydrolipoylprotein is used to produce L-Tetrahydro-folic acid, S(8)-aminomethyldihydrolipoylprotein.
carbon dioxide is used to produce L-Tetrahydro-folic acid.
L-homocysteine is used to produce L-Tetrahydro-folic acid; L-methionine [PMID 8968736, 9013615, 9281325].
dUMP is used to produce dTMP, dihydrofolic acid.
Each of dyspropterin, (6R)-L-erythro-6,7-dihydrobiopterin is used to produce 5,6,7,8-Tetrahydro-biopterin.
N(1)-(5-phospho-D-ribosyl)glycinamide is used to produce L-Tetrahydro-folic acid, N(2)-formyl-N(1)-(5-phospho-D-ribosyl)glycinamide.
7,8-dihydroneopterin 3'-triphosphate is used to produce Triphosphate, dyspropterin.
AICA ribonucleotide is used to produce 5-formamido-1-(5-phospho-D-ribosyl)imidazole-4-carboxamide, L-Tetrahydro-folic acid.
(6R)-5,10-methylenetetrahydrofolic acid is used to produce (6R)-5,10-methenyltetrahydrofolic acid, L-Tetrahydro-folic acid, S(8)-aminomethyldihydrolipoylprotein, dTMP, dihydrofolic acid.
folic acid is used to produce 10-formyltetrahydrofolic acid, L-Tetrahydro-folic acid.
ALDH1L1 controls production of L-Tetrahydro-folic acid.
AMT controls production of L-Tetrahydro-folic acid; S(8)-aminomethyldihydrolipoylprotein [PMID 15355973].
ATIC controls production of 5-formamido-1-(5-phospho-D-ribosyl)imidazole-4-carboxamide, L-Tetrahydro-folic acid.
DHFR controls production of L-Tetrahydro-folic acid; folic acid [PMID 21310277].
FPGS controls production of dihydrofolic acid; tetrahydrofolyl-poly(glutamic acid) macromolecule [PMID 1409616, 8662720].
GART controls production of L-Tetrahydro-folic acid, N(2)-formyl-N(1)-(5-phospho-D-ribosyl)glycinamide.
GCH1 controls production of 7,8-dihydroneopterin 3'-triphosphate, folic acid.
Each of MTHFD1, MTHFD1L controls production of (6R)-5,10-methenyltetrahydrofolic acid, 10-formyltetrahydrofolic acid.
MTHFR controls production of (6R)-5,10-methylenetetrahydrofolic acid.
MTHFS controls production of (6R)-5,10-methenyltetrahydrofolic acid.
MTR controls production of L-Tetrahydro-folic acid; L-methionine [PMID 8968736, 9013615].
PTS controls production of Triphosphate; dyspropterin [PMID 3536512, 7563095, 8137809, 8307017, 10531334, 10727395].
Each of QDPR, SPR controls production of 5,6,7,8-Tetrahydro-biopterin.
TYMS controls production of dTMP, dihydrofolic acid.
L-Tetrahydro-folic acid reacts with L-glutamic acid, folic acid.
7,8-Dihydro-pteroic acid reacts with L-glutamic acid.
water reacts with GTP.
10-formyltetrahydrofolic acid reacts with AICA ribonucleotide, N(1)-(5-phospho-D-ribosyl)glycinamide, carbon dioxide.
5-methyltetrahydrofolic acid reacts with L-homocysteine [PMID 8968736, 9013615].
ammonia reacts with (6R)-5,10-methylenetetrahydrofolic acid, dihydrolipoylprotein.
Each of dihydrolipoylprotein, dUMP reacts with (6R)-5,10-methylenetetrahydrofolic acid.

Genes (16): ALDH1L1, AMT, ATIC, DHFR, FPGS, GART, GCH1, MTHFD1, MTHFD1L, MTHFR, MTHFS, MTR, PTS, QDPR, SPR, TYMS
Small molecules (30): (6R)-5,10-methenyltetrahydrofolic acid; (6R)-5,10-methylenetetrahydrofolic acid; (6R)-L-erythro-6,7-dihydrobiopterin; 10-formyltetrahydrofolic acid; 5,6,7,8-Tetrahydro-biopterin; 5-formamido-1-(5-phospho-D-ribosyl)imidazole-4-carboxamide; 5-formyltetrahydrofolic acid; 5-methyltetrahydrofolic acid; 7,8-Dihydro-pteroic acid; 7,8-dihydroneopterin 3'-triphosphate; AICA ribonucleotide; GTP; L-Tetrahydro-folic acid; L-glutamic acid; L-homocysteine; L-methionine; N(1)-(5-phospho-D-ribosyl)glycinamide; N(2)-formyl-N(1)-(5-phospho-D-ribosyl)glycinamide; S(8)-aminomethyldihydrolipoylprotein; Triphosphate; ammonia; carbon dioxide; dTMP; dUMP; dihydrofolic acid; dihydrolipoylprotein; dyspropterin; folic acid; tetrahydrofolyl-poly(glutamic acid) macromolecule; water

Pathway: Folate metabolism ( Folate metabolism )